Organism: Mammalia
Source: CORUM
Purification: coimmunoprecipitation
Reference: PMID 12370315

Subunits (3):
- NOTCH2: Neurogenic locus notch homolog protein 2
- Rbpj: Recombining binding protein suppressor of hairless
- Maml2: Maml2 protein

Complex: MAML2-RBP-Jkappa-Notch2 complex
Functions: regulation of RNA biosynthetic process; regulation of transcription, DNA-templated; DNA binding; Notch signaling pathway; nucleus
